# dolichyl-diphosphooligosaccharide---protein glycosyltransferase subunit 1 (ribophorin I)
KEGG ortholog K12666
Symbol: RPN1, OST1

Reactions catalysed
Protein asparagine + G00008 <=> Dolichyl diphosphate + G00009 (R05976)

Pathways
N-Glycan biosynthesis (map00510)
Various types of N-glycan biosynthesis (map00513)
Metabolic pathways (map01100)
Protein processing in endoplasmic reticulum (map04141)

Modules
N-glycosylation by oligosaccharyltransferase (M00072)

Functional classification
Glycosyltransferase reactions [br08203.html] > N-Acetylglucosaminyltransferase reactions

Genes in model organisms
Homo sapiens (human): RPN1
Mus musculus (house mouse): Rpn1
Drosophila melanogaster (fruit fly): CG33303
Caenorhabditis elegans (nematode): ribo-1
Saccharomyces cerevisiae (budding yeast): OST1
Arabidopsis thaliana (thale cress): AT1G76400, AT2G01720
Rattus norvegicus (rat): Rpn1
Danio rerio (zebrafish): rpn1
Schizosaccharomyces pombe (fission yeast): ost1
Oryza sativa japonica (Japanese rice): OsJ_16761, OsJ_17960

Cross-references
GO: 0008250
TC: 9.B.142.3

References
Breuer W and Bause E. Oligosaccharyl transferase is a constitutive component of an oligomeric protein complex from pig liver endoplasmic reticulum. Eur J Biochem 228:689-96 (1995) PMID:7737165
